Pathway: bacteriochlorophyll biosynthesis (light-independent)
Organism: Chlorobaculum parvum (strain DSM 263 / NCIMB 8327) (Chlorobium vibrioforme subsp. thiosulfatophilum)

Class: Porphyrin-containing compound metabolism

Member: Light-independent protochlorophyllide reductase subunit B, gene bchB (Cpar_0220), UniProt B3QQZ3, EC 1.3.7.7
  chlorophyllide a + oxidized 2[4Fe-4S]-[ferredoxin] + 2 ADP + 2 phosphate = protochlorophyllide a + reduced 2[4Fe-4S]-[ferredoxin] + 2 ATP + 2 H2O [RHEA:28202]
  Cofactors: [4Fe-4S] cluster
  Evidence for the pathway: by sequence model
Member: Magnesium-chelatase subunit H, gene bchH (Cpar_0728), UniProt O50314, EC 6.6.1.1
  protoporphyrin IX + Mg(2+) + ATP + H2O = Mg-protoporphyrin IX + ADP + phosphate + 3 H(+) [RHEA:13961]
  Function: Involved in bacteriochlorophyll pigment biosynthesis; introduces a magnesium ion into protoporphyrin IX to yield Mg-protoroporphyrin IX.
Member: Light-independent protochlorophyllide reductase iron-sulfur ATP-binding protein, gene bchL (Cpar_0221), UniProt B3QQZ4, EC 1.3.7.7
  chlorophyllide a + oxidized 2[4Fe-4S]-[ferredoxin] + 2 ADP + 2 phosphate = protochlorophyllide a + reduced 2[4Fe-4S]-[ferredoxin] + 2 ATP + 2 H2O [RHEA:28202]
  Cofactors: [4Fe-4S] cluster
  Function: Component of the dark-operative protochlorophyllide reductase (DPOR) that uses Mg-ATP and reduced ferredoxin to reduce ring D of protochlorophyllide (Pchlide) to form chlorophyllide a (Chlide). This reaction is light-independent. The L component serves as a unique electron donor to the NB-component of the complex, and binds Mg-ATP.
  Evidence for the pathway: by sequence model
